MNXR196985: reaction in the MetaNetX namespace

Reaction: (2Z,4E)-2-hydroxy-6-oxo-6-phenoxyhexa-2,4-dienoate (MNXM1368556) = 2-pyrone-6-carboxylate (MNXM164155) + phenol (MNXM320)
Mass and charge balanced.
Compounds:
- (2Z,4E)-2-hydroxy-6-oxo-6-phenoxyhexa-2,4-dienoate (MNXM1368556; metacycM:CPD-18748), C12H9O5, charge -1, SMILES O=C(/C=C/C=C(\O)C(=O)[O-])OC1=CC=CC=C1
- 2-pyrone-6-carboxylate (MNXM164155; metacycM:CPD-18742), C6H3O4, charge -1, SMILES O=C1C=CC=C(C(=O)[O-])O1
- phenol (MNXM320; chebi:15882), C6H6O, charge 0, SMILES OC1=CC=CC=C1

The same reaction in each source database:
- MetaCyc RXN-17338: (2Z,4E)-2-hydroxy-6-oxo-6-phenoxyhexa-2,4-dienoate => 2-pyrone-6-carboxylate + phenol
